Naringenin chalcone
KEGG compound C06561
Also called: 2',4,4',6'-Tetrahydroxychalcone; Isosalipurpol; Chalconaringenin

## Properties
* Formula: C15H12O5
* Exact mass: 272.0685
* Mol weight: 272.25

## Reactions
* p-Coumaroyl-CoA + 3 Malonyl-CoA <=> Naringenin chalcone + 4 CoA + 3 CO2 (R01613, EC 2.3.1.74)
* Naringenin <=> Naringenin chalcone (R02446, EC 5.5.1.6)
* Naringenin chalcone + Oxygen <=> Aureusidin + H2O (R07224, EC 1.21.3.6)
* Naringenin chalcone + Dimethylallyl diphosphate <=> Desmethylxanthohumol + Diphosphate (R08003)
* Naringenin chalcone + UDP-glucose <=> 2',4,4',6'-Tetrahydroxychalcone 4'-O-glucoside + UDP (R08006, EC 2.4.1.286)
* Naringenin chalcone + UDP-glucose <=> Phlorizin chalcone + UDP (R08013, EC 2.4.1.-)

## Pathways
* Flavonoid biosynthesis (map00941)
* Biosynthesis of phenylpropanoids (map01061)
* Metabolic pathways (map01100)
* Biosynthesis of secondary metabolites (map01110)

## Modules
* Flavanone biosynthesis, phenylalanine => naringenin (M00137)

## Classification
* Lipids > PK  Polyketides > PK12 Flavonoids > PK1212 Chalcones and dihydrochalcones
* Phytochemical compounds > Flavonoids > Flavonoids > Chalcones

## Cross-references
* CAS: 25515-46-2
* PubChem: 8790
* ChEBI: 15413
* LIPIDMAPS: LMPK12120264
* KNApSAcK: C00007233
* J-GLOBAL: J16.987K
